Automatic matches of the figure's words to Homo sapiens gene names (unchecked): NF2, RHO, MST1, SAV1, AJUBA, WWC3, WWC2, SRC, LATS1, LATS2, MOB1A, MOB1B, CTNNB1, AMOT, CDH1, PTPN14, TEAD1, TEAD4, TEAD2, TEAD3

Caption: The Hippo–YAP pathway signaling. The regulation of the Hippo pathway‐YAP/TAZ in mammalian cells involves a multitude of signaling mechanisms, including cell polarity and cell adhesion proteins (α‐Catenin, PTPN14, AMOT), mechanical signals (ECM stiffness, cell contact, and geometry), and signal transduction pathways (GPCR, growth‐factor receptors, integrins, Src, MAP4Ks, TAO kinases, STRIPAK complex). The core components of the Hippo–YAP pathway are the kinases MST1/2 and LATS1/2, along with their cofactors salvador (SAV) and scaffolding proteins MOB1A/B, transcription co‐activators YAP and TAZ, and the TEAD1–TEAD4 family of transcription factors. When the Hippo–YAP pathway is active (ON), MST1/2 phosphorylates LATS1/2, phosphorylating and degrading YAP and TAZ. When the pathway is inactive (OFF), YAP/TAZ dephosphorylates accumulates in the nucleus and binds with TEADs to induce gene transcription, promoting the transcription of genes like CTGF and CYR61. Other molecules, such as NDR1/2, Src, NLK, AMPK, and JNK, directly phosphorylate and regulate YAP/TAZ, alongside kinase‐independent mechanisms. Various upstream mediators, such as adhesion proteins, mechanotransduction, and other signaling pathways, regulate YAP activity. LATS1/2, large tumor suppressor kinase 1/2; MST1/2, mammalian sterile 20‐like 1/2; YAP, yes‐associated protein. Source: Created in https://BioRender.com
Paper: Targeting the Hippo/YAP Pathway: A Promising Approach for Cancer Therapy and Beyond. Rajni Bala, et al. MedComm (2020). 2025 Sep;6(9). PMC12394893, F3
Pathway figure: Hippo–YAP pathway signaling
